# HELZ2
Organism: Homo sapiens
Identifier: Q9BYK8
Protein name: 3'-5' exoribonuclease HELZ2

Regulation collected from pathway and interaction resources:
- AR (Androgen receptor) regulates transcription of HELZ2 [HTRIdb; PMID 20610535]

Intercellular roles and location: intracellular